Possible Homo sapiens genes, matched automatically to the figure's text: HBEGF, EGFR, JUN, SHE, GRB2, FOS, MTOR

Caption: Endocrine Resistance Pathway
Paper: Comprehensive Genomic and Immunohistochemical Profiling to Predict Prognosis and Recurrence in Fertility-Sparing Therapy Based on Progesterone for Endometrial Carcinoma. Lin Yang, et al. Technol Cancer Res Treat. 2025;24(NA). PMC12205195, F15
Pathway figure: Comprehensive Genomic and Immunohistochemical Profiling to Predict Prognosis and Recurrence in Fertility-Sparing Therapy Based on Progesterone for Endometrial Carcinoma
